(1S)-Hydroxy-(2S)-glutathionyl-1,2-dihydronaphthalene <=> (1S)-Hydroxy-(2S)-N-acetyl-L-cysteinyl-1,2-dihydronaphthalene
KEGG reaction R07008

Equation
(1S)-Hydroxy-(2S)-glutathionyl-1,2-dihydronaphthalene <=> (1S)-Hydroxy-(2S)-N-acetyl-L-cysteinyl-1,2-dihydronaphthalene

Compounds
(1S)-Hydroxy-(2S)-glutathionyl-1,2-dihydronaphthalene (C14792, C20H25N3O7S)
(1S)-Hydroxy-(2S)-N-acetyl-L-cysteinyl-1,2-dihydronaphthalene (C14798, C15H17NO4S)

Substrate-product pairs
(1S)-Hydroxy-(2S)-glutathionyl-1,2-dihydronaphthalene / (1S)-Hydroxy-(2S)-N-acetyl-L-cysteinyl-1,2-dihydronaphthalene (RC02941)

Pathways
Metabolism of xenobiotics by cytochrome P450 (map00980)

Comment
multi-step reaction (see R03916+R04951+R04950)
incomplete reaction
